cinnamaldehyde
Danio rerio, Comparative Toxicogenomics Database, MeSH C012843

Effects on cell and tissue processes:
- cinnamaldehyde results in increased behavioral response to chemical pain, in Lip (PMID 30496739)
- Morphine inhibits the reaction [cinnamaldehyde results in increased behavioral response to chemical pain], in Lip (PMID 30496739)
- Oleanolic Acid inhibits the reaction [cinnamaldehyde results in increased behavioral response to chemical pain], in Lip (PMID 30496739)
- [Cadmium affects metabolic process] which results in increased abundance of cinnamaldehyde, in Intestines (PMID 39288879)
- [[Cadmium co-treated with [Polypropylenes results in increased abundance of Microplastics]] affects metabolic process] which results in increased abundance of cinnamaldehyde, in Intestines (PMID 39288879)
- [[Cadmium co-treated with [Polyvinyl Chloride results in increased abundance of Microplastics]] affects metabolic process] which results in increased abundance of cinnamaldehyde, in Intestines (PMID 39288879)
